# SHR5, Shr5p (Saccharomyces cerevisiae S288c)

Lipid-related gene in the LIPID MAPS Proteome Database (LMP006880). Gene ID 854039. UniProt P41912.

Synonyms: ERF4
Function: The ERF2-SHR5 complex is a palmitoyltransferase specific for Ras proteins. Palmitoylates RAS2, which is required for its proper plasma membrane localization. {ECO:0000269 PubMed:12193598, ECO:0000269 PubMed:12379641, ECO:0000269 PubMed:7532279}.
Similarity: Belongs to the ERF4 family
Similarity: Belongs to the ERF4 family. {ECO:0000305}.
Subcellular Location: Endoplasmic reticulum membrane {ECO:0000269 PubMed:12379641}; Peripheral membrane protein {ECO:0000269 PubMed:12379641}.
Subcellular Location: Endoplasmic reticulum membrane ; Peripheral membrane protein .
Subunit: Interacts with ERF2. {ECO:0000269 PubMed:12193598, ECO:0000269 PubMed:12379641}.
GO process: protein palmitoylation (IDA); protein targeting to membrane (IMP)
GO component: endoplasmic reticulum palmitoyltransferase complex (IPI); extrinsic component of endoplasmic reticulum membrane (IDA)
Domains: Golgin_A_7/ERF4